LSM12
Organism: Homo sapiens
Identifier: Q3MHD2
Protein name: Protein LSM12

Regulation collected from pathway and interaction resources:
- Binding partners, no direction known: GOLM1 [HPRD, SPIKE; PMID 16169070, 17145710]

Intercellular roles and location: intracellular